Reaction: dTDP-L-oleandrose + Avermectin B2a aglycone = dTDP + 3 H(+) + Avermectin B2a monosaccharide
Mass and charge balanced.
Compounds:
- dTDP-L-oleandrose (MNXM1082; chebi:29732), C17H28N2O14P2, charge 0, SMILES CO[C@H]1C[C@@H](OP(=O)(O)OP(=O)(O)OC[C@H]2O[C@@H](N3C=C(C)C(=O)NC3=O)C[C@@H]2O)O[C@@H](C)[C@@H]1O
- Avermectin B2a aglycone (MNXM5628; chebi:29541), C34H50O9, charge 0, SMILES CCC(C)[C@H]1O[C@@]2(C[C@@H]3C[C@@H](C/C=C(\C)[C@@H](O)[C@@H](C)/C=C/C=C4\CO[C@@H]5[C@H](O)C(C)=C[C@@H](C(=O)O3)[C@]45O)O2)C[C@H](O)[C@@H]1C
- dTDP (MNXM152; chebi:58369), C10H13N2O11P2, charge -3, SMILES CC1=CN([C@H]2C[C@H](O)[C@@H](COP(=O)([O-])OP(=O)([O-])[O-])O2)C(=O)NC1=O
- H(+) (MNXM1; mnx:PROTON), H, charge 1, SMILES [H+]
- Avermectin B2a monosaccharide (MNXM7096; chebi:29542), C41H62O12, charge 0, SMILES CCC(C)[C@H]1O[C@@]2(C[C@@H]3C[C@@H](C/C=C(\C)[C@@H](O[C@H]4C[C@H](OC)[C@@H](O)[C@H](C)O4)[C@@H](C)/C=C/C=C4\CO[C@@H]5[C@H](O)C(C)=C[C@@H](C(=O)O3)[C@]45O)O2)C[C@H](O)[C@@H]1C

The same reaction in each source database:
- KEGG: Avermectin B2a aglycone + dTDP-L-oleandrose <=> Avermectin B2a monosaccharide + dTDP
- ModelSEED: dTDP-L-oleandrose + Avermectin B2a aglycone = dTDP + Avermectin B2a monosaccharide

Names: R06484
EC numbers: 2.4.1.-
Source identifiers: KEGG R06484, ModelSEED rxn04345
MetaNetX MNXR110289
